RHEA:73147: FAD(in) + adenosine 3',5'-bisphosphate(out) = FAD(out) + adenosine 3',5'-bisphosphate(in)

Participants:
- FAD [FAD(3−)] (inside): CHEBI:57692; formula C27H30N9O15P2, charge -3; SMILES Cc1cc2nc3c(=O)[n-]c(=O)nc-3n(C[C@H](O)[C@H](O)[C@H](O)COP(=O)([O-])OP(=O)([O-])OC[C@H]3O[C@@H](n4cnc5c(N)ncnc54)[C@H](O)[C@@H]3O)c2cc1C
- adenosine 3',5'-bisphosphate [adenosine 3',5'-bismonophosphate(4−)] (outside): CHEBI:58343; formula C10H11N5O10P2, charge -4; SMILES Nc1ncnc2c1ncn2[C@@H]1O[C@H](COP(=O)([O-])[O-])[C@@H](OP(=O)([O-])[O-])[C@H]1O
- FAD [FAD(3−)] (outside): CHEBI:57692; formula C27H30N9O15P2, charge -3; SMILES Cc1cc2nc3c(=O)[n-]c(=O)nc-3n(C[C@H](O)[C@H](O)[C@H](O)COP(=O)([O-])OP(=O)([O-])OC[C@H]3O[C@@H](n4cnc5c(N)ncnc54)[C@H](O)[C@@H]3O)c2cc1C
- adenosine 3',5'-bisphosphate [adenosine 3',5'-bismonophosphate(4−)] (inside): CHEBI:58343; formula C10H11N5O10P2, charge -4; SMILES Nc1ncnc2c1ncn2[C@@H]1O[C@H](COP(=O)([O-])[O-])[C@@H](OP(=O)([O-])[O-])[C@H]1O
Reaction SMILES (left to right): CC1=CC2=C(C=C1C)N(C[C@H](O)[C@H](O)[C@H](O)COP(=O)([O-])OP(=O)([O-])OC[C@H]1O[C@@H](N3C=NC4=C3N=CN=C4N)[C@H](O)[C@@H]1O)C1=NC(=O)[N-]C(=O)C1=N2.NC1=NC=NC2=C1N=CN2[C@@H]1O[C@H](COP(=O)([O-])[O-])[C@@H](OP(=O)([O-])[O-])[C@H]1O>>CC1=CC2=C(C=C1C)N(C[C@H](O)[C@H](O)[C@H](O)COP(=O)([O-])OP(=O)([O-])OC[C@H]1O[C@@H](N3C=NC4=C3N=CN=C4N)[C@H](O)[C@@H]1O)C1=NC(=O)[N-]C(=O)C1=N2.NC1=NC=NC2=C1N=CN2[C@@H]1O[C@H](COP(=O)([O-])[O-])[C@@H](OP(=O)([O-])[O-])[C@H]1O
Status: approved, transport across a membrane, chemically balanced.
Comment: According to PMID:22185573, it is not clear if the antiporter activity is affected by the membrane potential or by the proton electrochemical gradient.

Enzymes curated in Swiss-Prot (2 proteins, 2 organisms):
- Homo sapiens (Human): SLC25A17, Peroxisomal membrane protein PMP34 (O43808; experimental; PMID:22185573)
- Mus musculus (Mouse): Slc25a17, Peroxisomal membrane protein PMP34 (O70579; by similarity)

Literature: PMID:22185573
